Organism: Homo sapiens
Source: DisGeNet, disease

Members (12):
1. ADAM33, CALCA, CCL2, CXCL1, ICAM1, IL13, IL1RN, NGF, PTGS1, TAC1, TRPA1, VIP

Category: Bronchial Hyperreactivity